SynGO synapse annotation of Ranbp6
Organism: Mus musculus
Type: Gene Ontology causal activity model
Rationale: The protein co-purifies with post-synaptic densities in a purification scheme starting from juvenile mouse hippocampus, and is identified by mass spectrometry. - The protein is listed in Sup.Table S12 tab "other fractions". 19/09/2018 Pim - Protein mentioned on row 486 of Suppl.Table.12. Experimental description: "juvenile mouse hippocampus"
Gene products: Ranbp6

Annotated activities:
1. activity of Ranbp6 [cell fractionation, mass spectrometry: PMID 25211037]
   occurs in: synapse (part of hippocampal formation) [PMID 25211037]